Relations of Homo sapiens EIF5A2 in Comparative Toxicogenomics Database, through Pathway Commons
Pathway Commons computed the links between genes from records about chemicals. Many just mean that two genes share a chemical or a treatment in the cited papers.

EIF5A2 has its expression controlled by INS [PMID 28628672]; NOG [PMID 27188386].
EIF5A2 is affected by 17beta-estradiol [PMID 31614463]; 3-isobutyl-1-methyl-7H-xanthine [PMID 28628672]; Arsenic [PMID 32525701]; Arsenic Trioxide [PMID 30983542]; Copper [PMID 20971185]; Lactic Acid [PMID 30851411]; acrylamide [PMID 32763439]; all-trans-retinoic acid [PMID 21934132]; benzo[a]pyrene [PMID 27901495]; bisphenol A [PMID 28628672]; calcitriol [PMID 16002434]; cisplatin [PMID 27392435]; colforsin daropate hydrochloride [PMID 30983542]; copper(II) sulfate [PMID 19549813]; cyclosporin A [PMID 25562108, 27989131]; dexamethasone [PMID 28628672]; dorsomorphin [PMID 27188386]; doxorubicin [PMID 29803840]; fulvestrant [PMID 31601247]; indometacin [PMID 28628672]; kojic acid [PMID 16595896]; methylmercury chloride [PMID 28001369]; naphthoquinone [PMID 23811387]; phenylmercury acetate [PMID 26272509, 27188386]; sulforaphane [PMID 31838189].
EIF5A2 is affected by thimerosal [PMID 27188386]; trichostatin A [PMID 28542535]; valproic acid [PMID 23179753, 24935251, 25979313, 28001369, 29154799].